Protein: DYRK3 (dual specificity tyrosine phosphorylation regulated kinase 3)
Species: Homo sapiens
Database: PhosphoSitePlus regulatory sites
Protein type: EC 2.7.12.1; KINASE; Kinase, protein; Protein kinase, CMGC; Protein kinase, dual-specificity (non-receptor)
UniProt: O43781

Modified sites with a known effect (1):
- S350 phosphorylation: LKHHGRSsTKVIDFG | domain Pkinase | function: protein stabilization; enzymatic activity, induced | PMID 29634919
